Tribulus extract
Rattus norvegicus, Comparative Toxicogenomics Database, MeSH C000713868

Interactions in context:
- Tribulus extract inhibits the reaction [Streptozocin results in decreased phosphorylation of AKT1 protein] (PMID 36627075)
- Tribulus extract inhibits the reaction [Streptozocin results in decreased phosphorylation of FOXO1 protein] (PMID 36627075)
- Tribulus extract inhibits the reaction [Palmitates results in increased expression of G6PC1 protein] (PMID 36627075)
- Tribulus extract inhibits the reaction [Streptozocin results in increased expression of G6PC1 protein] (PMID 36627075)
- Tribulus extract inhibits the reaction [Streptozocin results in increased activity of GPT protein] (PMID 36627075)
- Tribulus extract inhibits the reaction [Streptozocin results in decreased phosphorylation of GSK3B protein] (PMID 36627075)
- Tribulus extract inhibits the reaction [Streptozocin results in increased phosphorylation of GYS1 protein] (PMID 36627075)
- Tribulus extract inhibits the reaction [Streptozocin results in decreased expression of INS1 protein] (PMID 36627075)
- Tribulus extract inhibits the reaction [Palmitates results in increased expression of PCK2 protein] (PMID 36627075)
- Tribulus extract inhibits the reaction [Streptozocin results in increased expression of PCK2 protein] (PMID 36627075)

Effects on cell and tissue processes:
- Tribulus extract inhibits the reaction [[Streptozocin affects cholesterol metabolic process] which results in decreased abundance of Cholesterol, HDL], in Serum (PMID 36627075)
- Tribulus extract inhibits the reaction [[Streptozocin affects cholesterol metabolic process] which results in increased abundance of Cholesterol], in Serum (PMID 36627075)
- Tribulus extract inhibits the reaction [[Streptozocin affects cholesterol metabolic process] which results in increased abundance of Cholesterol, LDL], in Serum (PMID 36627075)
- [Palmitates co-treated with Tribulus extract] affects glucose import, in Hepatocytes, Cell Line (PMID 36627075)
- [Palmitates co-treated with Tribulus extract] affects glucose metabolic process, in Hepatocytes, Cell Line (PMID 36627075)
- Tribulus extract inhibits the reaction [[Streptozocin affects glycogen metabolic process] which results in decreased abundance of Glycogen], in Liver (PMID 36627075)
- Tribulus extract inhibits the reaction [Streptozocin results in increased L-aspartate:2-oxoglutarate aminotransferase activity], in Serum (PMID 36627075)
- Tribulus extract inhibits the reaction [[Streptozocin affects triglyceride metabolic process] which results in increased abundance of Triglycerides], in Serum (PMID 36627075)
